Transcription factor: ETV3 (ETS variant transcription factor 3)
Species: Homo sapiens
Database: OmniPath curated transcription factor targets

Targets, with the resources that list them (6):
- RELA (RELA proto-oncogene, NF-kB subunit): CollecTRI, DoRothEA, TRRUST; PMID 18025162
- DDX20 (DEAD-box helicase 20): CollecTRI, SIGNOR; PMID 22028472
- MMP1 (matrix metallopeptidase 1): CollecTRI, DoRothEA, ExTRI, NTNU.Curated, TRRUST; PMID 10913304
- DUSP6 (dual specificity phosphatase 6): CollecTRI, SIGNOR; PMID 22028473
- NFKB1 (nuclear factor kappa B subunit 1): ARACNe-GTEx, CollecTRI, DoRothEA, TRRUST; PMID 18025162
- ETV3 (ETS variant transcription factor 3): CollecTRI, SIGNOR; PMID 22028471
